Type: protein
Organism: Homo sapiens

Curated causal relations that act on it:
SDC4 (Syndecan-4) up-regulates the activity of [this protein] by binding.
  Evidence (PMID 12241528; Homo sapiens): PDZ domain-containing scaffold proteins (syntenin and CASK) bind to the C-terminus of the syndecan-4 cytoplasmic domain and co-ordinate clustering of receptors and connection to the actin cytoskeleton.

E (Envelope small membrane protein, Severe acute respiratory syndrome-related coronavirus) up-regulates the activity of [this protein] by relocalization.
  Evidence (PMID 25122212; Chlorocebus aethiops): Overall, these results support the hypothesis that the interaction of E protein PBM with syntenin facilitates the recruitment of syntenin in the cytosol and leads to p38 MAPK activation.

Regulated entity: SDCBP
Identifier: O00560
Protein name: Syntenin-1